A KEGG ortholog group

Functional classification
KEGG Orthology (KO) > Brite Hierarchies > Protein families: metabolism > Peptidases and inhibitors
Enzymes > 3. Hydrolases > 3.4  Acting on peptide bonds (peptidases) > 3.4.17  Metallocarboxypeptidases > 3.4.17.11  this ortholog
Peptidases and inhibitors > Metallo peptidases > Family M20

This ortholog is glutamate carboxypeptidase.
KEGG ortholog K01295
Symbol: cpg
EC: 3.4.17.11

Genes in model organisms
Pseudomonas aeruginosa PAO1: cpg2

Cross-references
COG: COG0624

References
Carozzi VA et al. Glutamate carboxypeptidase inhibition reduces the severity of chemotherapy-induced peripheral neurotoxicity in rat. Neurotox Res 17:380-91 (2010) doi:10.1007/s12640-009-9114-1
Minton NP et al. The complete nucleotide sequence of the Pseudomonas gene coding for carboxypeptidase G2. Gene 31:31-8 (1984) PMID:6396165
